Caption: Protein regulation in T/B cell receptor signaling pathways. Core enrichment genes analyzed by GSEA were enriched in four signaling pathways including PI3K/Akt, NFκB, MAPK, and Calcium signaling pathways. TCR and BCR regulate their respective functional modules through these four pathways. TCR: T cell receptor; BCR: B cell receptor.
Paper: Nuclear Transporting Factor 2 as a Novel Biomarker of Head and Neck Squamous Cell Carcinoma and Associated with T/B Cell Receptor Signaling Pathway. Tingmin Zhang, et al. Biomed Res Int. 2022;2022:2885323. PMC8837431, F7
Pathway figure: Nuclear Transporting Factor 2 as a Novel Biomarker of Head and Neck Squamous Cell Carcinoma and Associated with T/B Cell Receptor Signaling Pathway
